ylbH regulon
Anoxybacillus flavithermus WK1, RegPrecise 3

Regulator family: RF00516
Regulog: ylbH - Bacillales
Regulator type: RNA regulatory element
Size: 2 genes in 1 operons
Method: comparative genomics reconstruction; positions are relative to the first gene's start codon

Regulated operons:
- ylbH-coaD. Element: AATAAAAAAATGCCC... at -263 (score 88.9). Genes: ylbH (Aflv_1851): Ribosomal RNA small subunit methyltransferase D (EC 2.1.1.-); coaD (Aflv_1850): Phosphopantetheine adenylyltransferase (EC 2.7.7.3).
